Organism: Pseudomonas aeruginosa PAO1
Location: Cytoplasmic
General function: metabolic process
Specific function: catalytic activity

## Reactions
D-3-HYDROXYACYL-COA => Cis-2-enoyl-CoAs + Water
L-3-HYDROXYACYL-COA => TRANS-D2-ENOYL-COA + Water
Long-Chain-3S-Hydroxyacyl-CoAs => Long-Chain-Trans-23-Dehydroacyl-CoA + Water

## Gene Ontology
Function: catalytic activity
Process: metabolic process

Protein: probable enoyl-CoA hydratase/isomerase (PA3591)